Caption: Schematic diagram of the effects of APN on MSCs survival and therapeutic efficacy in AMI. Adiponectin (APN) increased the survival rate of transplanted mesenchymal stem cells (MSCs) by activating the AMPK pathway. This change augmented the cardioprotective effects of MSCs on suppressing the inflammatory response, inhibiting cardiomyocyte apoptosis, and enhancing arteriogenesis and angiogenesis in the peri-infarct myocardium. These beneficial effects subsequently resulted in markedly improved cardiac function and a decreased infarct size after acute myocardial infarction.
Paper: Adiponectin improves the therapeutic efficacy of mesenchymal stem cells by enhancing their engraftment and survival in the peri-infarct myocardium through the AMPK pathway. Xia-Qiu Tian, et al. Am J Transl Res. 2022;14(1):534-553. PMC8829631, F8
Pathway figure: Adiponectin improves the therapeutic efficacy of mesenchymal stem cells by enhancing their engraftment and survival in the peri-infarct myocardium through the AMPK pathway
